Reaction: 3V[E,M]-bacteriochlorophyllide d + CO2 + methanol = chlorophyllide a + H2O
Not balanced or not checked.
Compounds:
- 3V[E,M]-bacteriochlorophyllide d (MNXM1100524; seedM:cpd32555), C33H32MgN4O3, charge -1, SMILES C=CC1=C2C=C3C(C)=C(CC)C4=CC5=C(C)C6=C7C(=C8[C@@H](CCC(=O)[O-])[C@H](C)C9=CC(=C1C)N2[Mg](N57)(N98)~N34)CC6=O
- CO2 (MNXM13; chebi:16526), CO2, charge 0, SMILES O=C=O
- methanol (MNXM729799; chebi:17790), CH4O, charge 0, SMILES [H]OC([H])([H])[H]
- chlorophyllide a (MNXM1108183; chebi:16900), C35H34MgN4O5, charge 0, SMILES C=CC1=C2C=C3C(C)=C(CC)C4=[N+]3[Mg-2]35N2C(=C1C)C=C1[C@@H](C)[C@H](CCC(=O)O)C(=[N+]13)C1=C2C(=C(C)C(=C4)N25)C(=O)[C@@H]1C(=O)OC
- H2O (WATER; mnx:WATER), H2O, charge 0, SMILES [H]O[H]

The same reaction in each source database:
- ModelSEED: H2O + Chlorophyllide = CO2 + H+ + Methanol + 3V[E,M]-bacteriochlorophyllide d

Names: chlorophyllide a hydrolase
EC numbers: 3.1.1.100 (chlorophyllide a hydrolase)
Source identifiers: ModelSEED rxn45251
MetaNetX MNXR186190
